Candidate Homo sapiens genes, from OCR of the figure and alias matching: SRC, GAB2, MTOR

Caption: Based on our earlier studies, it was important to assess the impact of the Gab2 interaction and PI3K/Akt pathway activation in the pathophysiology of MPD induced by persistently activated STAT5. In the STAT5aS711F murine retroviral transduction model we were able to initiate MPD at the level of STAT5 without activating first the upstream receptor or non-receptor tyrosine kinases which would simultaneously activate PI3K/Akt at the receptor level. Using genetic deletion of Gab2 or pharmacologic inhibition of mTOR with rapamycin, we were able to interrogate this signaling axis and determine its importance in the development and progression of MPD. Note that this diagram is overly simplified regarding PLC γ and MAPK pathway activation in order to focus on STAT5 and PI3K/Akt activation.
Paper: Effective targeting of STAT5-mediated survival in myeloproliferative neoplasms using ABT-737 combined with rapamycin. Geqiang Li, et al. Leukemia. 2010 Aug;24(8):1397-1405. PMC2921023, F7
Pathway figure: Effective targeting of STAT5-mediated survival in myeloproliferative neoplasms using ABT-737 combined with rapamycin
